Organism: Halomonas elongata (strain ATCC 33173 / DSM 2581 / NBRC 15536 / NCIMB 2198 / 1H9)

Sub-pathway: L-glutamate from 2-oxoglutarate and L-glutamine (NADP(+) route)
Step 1 of 1: Glutamate synthase [NADPH] large chain, gene gltB (HELO_3753), UniProt E1V8I1, EC 1.4.1.13
  2 L-glutamate + NADP(+) = L-glutamine + 2-oxoglutarate + NADPH + H(+) [RHEA:15501] PMID:28081159
  Cofactors: [3Fe-4S] cluster, FAD, FMN
  Function: Catalyzes the conversion of L-glutamine and 2-oxoglutarate into two molecules of L-glutamate.
  Evidence for the pathway: by similarity
Step 1 of 1: Glutamate synthase [NADPH] small chain, gene gltD (HELO_3752), UniProt E1V8I0, EC 1.4.1.13
  2 L-glutamate + NADP(+) = L-glutamine + 2-oxoglutarate + NADPH + H(+) [RHEA:15501] PMID:28081159
  Cofactors: [4Fe-4S] cluster
  Function: Catalyzes the conversion of L-glutamine and 2-oxoglutarate into two molecules of L-glutamate.
  Evidence for the pathway: by similarity

Pathway: L-glutamate biosynthesis via GLT pathway (amino-acid biosynthesis) in Halomonas elongata (strain ATCC 33173 / DSM 2581 / NBRC 15536 / NCIMB 2198 / 1H9).
